Automatic matches of the figure's words to Homo sapiens gene names (unchecked): CD4, CXCR4, CCR5

Caption: Current model of HIV-1 neuropathology and potential sites for therapeutic intervention (protective factors are shown in italic): Immune-activated and HIV-infected, brain-infiltrating macrophages (Mphi) and microglia release potentially neurotoxic substances. These substances include quinolinic acid and other excitatory amino acids such as glutamate and l-cysteine, arachidonic acid, NTox, free radicals, TNF-alpha, and probably others. These factors from macrophages/microglia and also possibly from reactive astrocytes contribute to neuronal injury, dendritic and synaptic damage, and apoptosis as well as to astrocytosis. Entry of HIV-1 into macrophages/microglia occurs via gp120 binding, and therefore it is not surprising that gp120 (or a fragment thereof) is capable of activating uninfected macrophages/microglia to release similar factors to those secreted in response to productive HIV infection. Macrophages/microglia express CCR5 and CXCR4 chemokine receptors on their surface in addition to CD4 and viral gp120 binds via these receptors. Neurons and astrocytes also possess CXCR4 and CCR5 receptors on their surface, raising the possibility of direct interaction with gp120. Macrophages/microglia and astrocytes have mutual feed-back loops (bidirectional arrow). Cytokines participate in this multi-cellular network in several ways. For example, HIV-infection or gp120-stimulation of macrophages/microglia enhances their production of TNF-alpha and IL-1beta (cytokines-arrow). The TNF-alpha and IL-1beta produced by macrophages/microglia stimulate astrocytosis. Arachidonate released from Mphi/microglia impairs astrocyte clearing of the neurotransmitter glutamate and thus contributes to excitotoxicity. In conjunction with cytokines, the alpha-chemokine SDF-1 stimulates reactive astrocytes to release glutamate in addition to the free radical nitric oxide (NO·), which in turn may react with superoxide (O2·-) to form the neurotoxic molecule peroxynitrite (ONOO-). Neuronal injury is primarily mediated by overactivation of NMDARs with resultant excessive influx of Ca2+. This, in turn, leads to overactivation of a variety of potentially harmful signaling systems, the formation of free radicals, and release of additional neurotransmitter glutamate. Glutamate subsequently overstimulates NMDARs on neighboring neurons, resulting in further injury. This final common pathway of neurotoxic action can be blocked by NMDAR antagonists. For certain neurons, depending on their exact repertoire of ionic channels, this form of damage can also be ameliorated to some degree by calcium channel antagonists or non-NMDAR antagonists. HAART suppresses HIV-1 infection primarily in the periphery but has limited effect in the CNS. If present, MIP-1beta and RANTES, agonists of β-chemokine receptors, which are expressed in the CNS on neurons, astrocytes and microglia, can confer partial protection against neuronal apoptosis induced by HIV/gp120 or NMDA. Modified from ().
Paper: HIV’s double strike at the brain. Marcus Kaul. Front Biosci. ;13:2484-2494. PMC3432272, Figure 1
Pathway figure: HIV’s double strike at the brain.
